A biosynthetic gene cluster
Organism: Klebsiella oxytoca (NCBI taxon 571)
Biosynthetic class: NRPS, Type I
Locus: HG425356.1
Annotation: completeness unknown, quality questionable, entry retired (Duplicate of BGC0000446).

Genes, in cluster order
CDG76945.1 (305 aa, + strand): Nitrogen assimilation regulatory protein Nac. predicted role: regulatory
CDG76946.1 (316 aa, + strand): Alkanesulfonate utilization operon LysR-family regulator CbI. predicted role: regulatory
CDG76947.1 (307 aa, + strand): L,D-transpeptidase ErfK
AUTOORF_00001 (125 aa, - strand): Glutathione S-transferase, unnamed subgroup 2. predicted role: biosynthetic, additional; domains GST_N_3
pseudo3498_4106 (125 aa, - strand): Glutathione S-transferase, unnamed subgroup 2. predicted role: biosynthetic, additional; domains GST_N_3; EC 2.5.1.18
CDG76949.1 (301 aa, + strand): Glycine cleavage system transcriptional activator GcvA. predicted role: regulatory
mfsX (CDG76950.1; 410 aa, + strand): permease of the major facilitator superfamily protein. predicted role: transport
uvrX (CDG76951.1; 740 aa, + strand): Excinuclease ABC subunit A paralog of unknown function. predicted role: transport
hmoX (CDG76952.1; 505 aa, - strand): 4-hydroxyphenylacetate 3-monooxygenase. EC 1.14.14.9
adsX (CDG76953.1; 649 aa, - strand): 2-Amino-2-deoxy-isochorismate synthase. predicted role: biosynthetic, additional; EC 4.1.3.-
icmX (CDG76954.1; 210 aa, - strand): Isochorismatase of siderophore biosynthesis. predicted role: biosynthetic, additional; EC 3.3.2.1
dhbX (CDG76955.1; 261 aa, - strand): 2,3-dihydro-2,3-dihydroxybenzoate dehydrogenase. predicted role: biosynthetic, additional; domain order PKS_KR; EC 1.3.1.28
aroX (CDG76956.1; 389 aa, - strand): 2-keto-3-deoxy-D-arabino-heptulosonate-7- phosphate synthase II. EC 2.5.1.54
npsA (CDG76957.1; 506 aa, + strand): non-ribosomal peptide synthetase. predicted role: biosynthetic; domain order AMP-binding
CDG76958.1 (76 aa, + strand): PCP domain. predicted role: biosynthetic, additional; domain order PCP
npsB (CDG76959.1; 1456 aa, + strand): non-ribosomal peptide synthetase, terminal component. predicted role: biosynthetic; domain order Condensation_LCL - AMP-binding - PCP - TD
CDG76960.1 (165 aa, + strand): transcriptional regulator, MarR family. predicted role: regulatory
CDG76961.1 (59 aa, + strand): hypothetical protein
CDG76962.1 (483 aa, + strand): Putative inner membrane protein. predicted role: transport

Assembly line
Modules named Unk have no recorded position, so they may be out of order or listed twice.
Module Unk01 on npsA (NRPS type1): adenylation selecting 2,3-dihydroxybenzoic acid
Module Unk02 on npsB (NRPS type1): adenylation selecting proline

References: PMID 28977734

This cluster makes tilivalline (MIBiG BGC0001805).

Compounds
tilivalline: C20H19N3O2, 333.1477 Da; SMILES C1C[C@H]2[C@@H](NC3=C(C=CC=C3O)C(=O)N2C1)C4=CNC5=CC=CC=C54

See also: BGC0000446